Regulator: RXRA (retinoid X receptor alpha) (part 1 of 2)
Species: Homo sapiens
Database: CollecTRI2
Regulator class: DNA-binding transcription factor
Content: signed links from curated resources and from text mining of abstracts (ExTRI2); counts in brackets are statements of an increase or a decrease

Activated targets (279):
- PITX2: ExTRI2; PMID 14648846
- EHHADH: ExTRI2; PMID 9813056
- PLAT: ExTRI2, HTRI, TFactS (2 up, 0 down); PMID 19538480, 7556191
- FABP6: ExTRI2 (3 up, 0 down); PMID 10514450, 15936983
- CYP2J2 (cytochrome P450 family 2 subfamily J member 2): ExTRI2; PMID 31671426
- SERPINE1: ExTRI2, GEREDB, NTNU Curated (3 up, 0 down); PMID 20969520, 26379245
- IDE: ExTRI2 (2 up, 0 down); PMID 8780892, 26376806
- STAR: ExTRI2 (3 up, 0 down); PMID 26303142, 35998708, 24265455
- ABCC6: ExTRI2; PMID 17045963
- NR1I2: ExTRI2; PMID 28939253, 15832810, 12369894
- CYP4A11: ExTRI2 (2 up, 0 down); PMID 34069420, 9512927, 15670589, 8027069
- THBD: ExTRI2, TRRUST (3 up, 0 down); PMID 11036068, 12576329
- FFAR2: ExTRI2; PMID 29861709
- CCR7: ExTRI2; PMID 30723587
- HULC: ExTRI2; PMID 25592151
- LPL: ExTRI2, GEREDB (8 up, 1 down); PMID 10098492, 9202256, 8895578, 16142410, 28576574, 23056264
- ST6GAL1 (ST6 beta-galactoside alpha-2,6-sialyltransferase 1): ExTRI2 (3 up, 0 down); PMID 34157397
- MIR33B: ExTRI2; PMID 25868853
- GPX1 (glutathione peroxidase 1): ExTRI2; PMID 14978233
- RLBP1: ExTRI2; PMID 14742273, 10611353
- IL9: ExTRI2; PMID 34087410, 9421488
- APOC3: ExTRI2, TFactS (6 up, 1 down); PMID 9691099, 19121312, 9893992, 8027069, 10866995
- MMP2: ExTRI2 (3 up, 0 down); PMID 30225259, 26431381
- PPARGC1A: ExTRI2 (2 up, 0 down); PMID 38175708, 16513826
- CYP4F3 (cytochrome P450 family 4 subfamily F member 3): ExTRI2; PMID 14989258, 9784494
- TGM1: ExTRI2 (2 up, 0 down); PMID 7636877, 7866310
- SLC5A5: ExTRI2 (5 up, 0 down); PMID 19351850, 33009242, 12846418
- STK11: ExTRI2; PMID 32175563
- CAT (catalase): ExTRI2, NTNU Curated (2 up, 0 down); PMID 20075562, 9548566
- ACOX1: ExTRI2, GEREDB (3 up, 0 down); PMID 7548195, 9723896, 9280343
- BTG2: ExTRI2, TFactS; PMID 17234770
- PIK3CA: ExTRI2; PMID 30518934
- DUSP1: ExTRI2 (2 up, 0 down); PMID 12186877
- SLC1A5: ExTRI2 (3 up, 0 down); PMID 16197915, 17127344
- ISYNA1: ExTRI2; PMID 19732722
- ALDH1A1: ExTRI2, TFactS; PMID 21262915, 16829625
- COL9A1: ExTRI2; PMID 28643469
- IL2RB: ExTRI2, TRRUST (2 up, 0 down); PMID 12149223, 15811959
- TGM2 (transglutaminase 2): ExTRI2 (3 up, 0 down); PMID 12075115, 11574627, 21622945, 16158052
- LRP1: ExTRI2, NTNU Curated; PMID 12551936, 34945773
- IL2: CytReg (2 up, 0 down); PMID 7565732
- P2RY2: ExTRI2; PMID 18404486
- SUCLG1 (succinate-CoA ligase GDP/ADP-forming subunit alpha): ExTRI2; PMID 31704156
- PTH1R: ExTRI2 (2 up, 0 down); PMID 9792954
- FABP2: ExTRI2, HTRI; PMID 17396233, 17512303
- APOA4: ExTRI2, HTRI; PMID 19433068
- PLCG1: ExTRI2; PMID 12520529
- PPARG: ExTRI2 (4 up, 1 down); PMID 32105190, 17980149, 25479590, 20364085, 26408789, 28420144, 33335079, 31072366
- HADHB: ExTRI2; PMID 16156795
- ABCB4: ExTRI2 (2 up, 0 down); PMID 14527955, 23680185
- CXADR (CXADR cell adhesion molecule): ExTRI2; PMID 21862659
- RARA: ExTRI2 (2 up, 0 down); PMID 15964596, 1328857, 1310350, 8707417, 23700234
- ENG: ExTRI2; PMID 18276933
- PELP1: ExTRI2; PMID 16574651
- KLF8: ExTRI2; PMID 32105190
- NEAT1: ExTRI2; PMID 33416115
- APOC2: ExTRI2, GEREDB (9 up, 0 down); PMID 9651383, 11229886, 22808166, 11579204, 12585964, 34046842
- NR2F2: ExTRI2 (2 up, 0 down); PMID 32819587
- SLC10A1: ExTRI2, TFactS (7 up, 1 down); PMID 14701722, 10722729, 12105223, 15723437, 18483185, 12127424
- BCO1: ExTRI2, NTNU Curated (2 up, 0 down); PMID 24071514, 28732066
- CYP3A4: ExTRI2, HTRI, TRRUST, DoRothEA_A (30 up, 7 down); PMID 16608838, 19712670, 18400206, 19686701, 25451687, 22310326, 17392393, 14989258 and 21 more
- IL10: CytReg; PMID 20691220
- PLA2G1B: ExTRI2; PMID 14754907
- TOP2A: ExTRI2; PMID 12691917
- CNR1: ExTRI2; PMID 21412772
- PPIG (peptidylprolyl isomerase G): ExTRI2; PMID 21733184
- PTPN6: ExTRI2; PMID 32917126
- CYP4F11: ExTRI2 (2 up, 0 down); PMID 19812349
- HSD11B2: ExTRI2; PMID 31927052, 24169559
- TRIB3: ExTRI2, NTNU Curated; PMID 20461355
- GSTK1: ExTRI2; PMID 15150131
- GHRHR: ExTRI2; PMID 17090972
- IGFBP6: ExTRI2; PMID 18957410
- INSIG1: ExTRI2; PMID 15073165
- ABCG2: ExTRI2 (2 up, 0 down); PMID 22573555, 20562004, 23262099
- RPE65 (retinoid isomerohydrolase RPE65): ExTRI2; PMID 14742273
- ABCB11 (ATP binding cassette subfamily B member 11): ExTRI2, HTRI, TRRUST, NTNU Curated, DoRothEA_A (10 up, 1 down); PMID 11387316, 23546875, 11870371, 11509573, 21330447, 19111018, 12519787, 22098603 and 2 more
- FASN: ExTRI2 (3 up, 0 down); PMID 17531980, 11790787, 15084148, 16179348
- APOA2: ExTRI2, GEREDB, NTNU Curated (7 up, 0 down); PMID 12959642, 8668150
- MC2R: ExTRI2; PMID 15028712
- KLB: ExTRI2; PMID 26505219
- RGR: ExTRI2; PMID 14742273
- RBP2: ExTRI2, TFactS, GOA, GEREDB, NTNU Curated (10 up, 0 down); PMID 9150434, 8631847, 9496708, 8530418, 8015546, 18797151, 16351764, 1651173 and 13 more
- CYP4F8 (cytochrome P450 family 4 subfamily F member 8): ExTRI2; PMID 29188497
- CCL14: ExTRI2; PMID 23680185
- NTN1: ExTRI2; PMID 37922311
- RARRES2: ExTRI2; PMID 9204961
- NR1H4: ExTRI2 (2 up, 1 down); PMID 17368310, 26867564, 15832810, 29934308, 30275017, 12519787
- POU5F1 (POU class 5 homeobox 1): ExTRI2, NTNU Curated (5 up, 1 down); PMID 7823919, 10692469
- TNFRSF10B (TNF receptor superfamily member 10b): ExTRI2 (3 up, 0 down); PMID 10490651, 7852380, 11812818, 10419826
- SULT2A1: ExTRI2; PMID 14978251
- BCRP1: ExTRI2; PMID 22800197
- ABCA1: ExTRI2, TRRUST (52 up, 4 down); PMID 14764426, 14560020, 20339114, 18761326, 10858438, 17887732, 14769039, 25752819 and 39 more
- EGFR: ExTRI2 (3 up, 0 down); PMID 26493292, 8393457, 19442374, 21080969
- CREB1: ExTRI2; PMID 16280361
- MME: ExTRI2; PMID 26376806
- PLTP: ExTRI2 (4 up, 0 down); PMID 10998425, 12612088, 12454263
- CTSL (cathepsin L): ExTRI2; PMID 30679571
- HOXB1: ExTRI2, TFactS; PMID 16038797, 7831296, 9006080
- NODAL: ExTRI2; PMID 14648846
- TH: ExTRI2, TFactS (3 up, 2 down); PMID 20100814, 22066143, 33570383
- SLC10A2: ExTRI2 (2 up, 0 down); PMID 15239098
- ACSL3: ExTRI2, GOA; PMID 20219900, 6554758
- NOS3: ExTRI2; PMID 19732722
- ALOX5: ExTRI2 (2 up, 0 down); PMID 17500032, 16750418, 25402609
- CPT1B: ExTRI2, TRRUST, SIGNOR, DoRothEA_A (5 up, 0 down); PMID 15356291
- TNFSF11: ExTRI2, CytReg (5 up, 0 down); PMID 12858342, 31597904, 35196318, 18290715
- ABCB1: ExTRI2, NTNU Curated (7 up, 1 down); PMID 14527955, 24007921, 18395509, 18602086, 17392393, 21733184, 16006237, 19317219
- UCP2: ExTRI2 (4 up, 0 down); PMID 10548525, 9891988, 15878969, 11753581, 11782473
- GNA14: ExTRI2; PMID 31704156
- PSG5: ExTRI2, GEREDB (3 up, 0 down); PMID 17475324
- ID2: ExTRI2; PMID 18025157
- HLF: ExTRI2; PMID 18239067
- GK: NTNU Curated; PMID 11872666
- CETP: ExTRI2 (3 up, 0 down); PMID 11331284, 10683381, 16142410
- NOL7: ExTRI2, HTRI, TRRUST, DoRothEA_A (4 up, 0 down); PMID 20206243
- ID1: ExTRI2 (3 up, 0 down); PMID 9751115, 18025157
- TREM1: ExTRI2; PMID 30723587
- SLC51A: ExTRI2; PMID 17177110
- CGB3: ExTRI2, TRRUST, GEREDB (2 up, 0 down); PMID 11564716
- ANGPTL4: ExTRI2 (2 up, 0 down); PMID 28933788, 23056264
- FGF19: ExTRI2; PMID 17696253
- HPGDS: ExTRI2; PMID 16157696, 16829625
- CTSB: ExTRI2; PMID 30679571
- PLA2G15: ExTRI2 (2 up, 0 down); PMID 14754907
- AKR7A3: ExTRI2; PMID 34861383
- CPT1A: ExTRI2; PMID 22310716, 37201263, 22871568
- SLC2A4: ExTRI2, NTNU Curated (3 up, 2 down); PMID 12777391, 32105190, 10548525, 18778688
- PDK4: ExTRI2; PMID 16757381
- FGB: ExTRI2; PMID 7583541
- IL2RG: TRRUST; PMID 12149223
- NLRP3: ExTRI2; PMID 33391484
- SCARB1 (scavenger receptor class B member 1): ExTRI2, GEREDB, NTNU Curated (9 up, 1 down); PMID 16584836, 12763030, 19156545, 16168958, 12470667, 36498935, 16142410
- MERTK: ExTRI2; PMID 32785653
- CGA: ExTRI2 (2 up, 0 down); PMID 22573555, 9543171
- SULT2B1: ExTRI2; PMID 23579488
- CYP24A1: ExTRI2, IntAct (12 up, 0 down); PMID 27728806, 11743608, 21932165, 12048211, 19244278, 20236932, 11909970, 15647825 and 11 more
- DR1: ExTRI2 (4 up, 0 down); PMID 12844485, 9280343, 10698945, 1311101, 10744771, 17355985, 7935766, 12777384 and 3 more
- SLC51B: ExTRI2 (2 up, 1 down); PMID 23313557, 24264050, 22098603, 17177110
- ACADM: ExTRI2 (2 up, 0 down); PMID 16513421, 8007945, 1328196, 10464303
- SREBF1: ExTRI2, TFactS, NTNU Curated, DoRothEA_A (15 up, 0 down); PMID 11287605, 11694526, 16112614, 17531980, 20339114, 17234812, 18202130, 27545894 and 4 more
- NEFH: ExTRI2; PMID 32125053
- NR1I3: ExTRI2 (2 up, 1 down); PMID 12551939, 11792692, 12369894, 28939253, 15832810, 27110634, 24368200
- PCNA: ExTRI2 (2 up, 0 down); PMID 26310932
- UCP1 (uncoupling protein 1): ExTRI2, NTNU Curated (3 up, 0 down); PMID 11829740, 25665393, 11050084, 19194461
- DBI: ExTRI2, NTNU Curated (2 up, 0 down); PMID 12015306
- MICB: ExTRI2 (2 up, 0 down); PMID 38205878
- CDH5: ExTRI2; PMID 28960887
- APOA1 (apolipoprotein A1): ExTRI2, GEREDB (12 up, 1 down); PMID 1321332, 9392425, 1324421, 15749000, 10866995, 9202083, 24635344, 7487086 and 7 more
- MYC: ExTRI2; PMID 24120377, 22108803
- RARB: ExTRI2 (11 up, 1 down); PMID 9343423, 12839938, 8993032, 31938062, 7784177, 8387200, 9334253, 12397610 and 4 more
- KRT13: ExTRI2 (2 up, 0 down); PMID 15111325, 23680185
- CXCL8: ExTRI2; PMID 31119261
- NR0B2: ExTRI2, GEREDB, NTNU Curated (4 up, 3 down); PMID 15202934, 19111018, 23546875, 23313557, 16168958, 26310807, 26485468, 17601490
- PLD1: ExTRI2, HTRI, TRRUST, GEREDB, NTNU Curated, DoRothEA_A (5 up, 0 down); PMID 17433303, 32067228
- CDKN1A: ExTRI2 (8 up, 4 down); PMID 11743608, 12235159, 21464033, 17656367, 29757674, 29748541, 26310932, 29121869 and 2 more
- SCP2: GEREDB; PMID 12890579
- CHGA: ExTRI2; PMID 21918574
- MAPK1: ExTRI2 (2 up, 0 down); PMID 24120377
- CCL15: ExTRI2 (3 up, 0 down); PMID 20498053, 23680185
- IL2RA: ExTRI2, TRRUST (2 up, 0 down); PMID 12149223
- PPARD: ExTRI2 (2 up, 0 down); PMID 15890193
- F2R: ExTRI2; PMID 27110634, 1310350
- UBA7: ExTRI2; PMID 19074853
- IVL: ExTRI2; PMID 12445200, 17330131
- APOM (apolipoprotein M): ExTRI2; PMID 22516753
- AREG: ExTRI2; PMID 31298420, 11237771
- LY6D: ExTRI2; PMID 21437216
- APOE: ExTRI2 (13 up, 0 down); PMID 11149950, 26519880, 20843353, 14720212, 15303279, 33570383, 26890773, 15777536 and 3 more
- SLC27A4: ExTRI2 (2 up, 0 down); PMID 15827101
- SLC30A10: ExTRI2; PMID 27107558
- HTT: ExTRI2 (2 up, 0 down); PMID 9723896
- TFAP2A: ExTRI2, NTNU Curated (4 up, 0 down); PMID 20195529
- ARL4C (ARF like GTPase 4C): ExTRI2; PMID 15147902
- TNFSF10: ExTRI2, CytReg; PMID 21846721
- SPP1: ExTRI2 (2 up, 0 down); PMID 11743608, 15647825, 8923469, 7705332, 7782928, 8622645, 9731705, 11834737
- CDX2: ExTRI2 (3 up, 0 down); PMID 36347997
- PCK1: ExTRI2, NTNU Curated (4 up, 0 down); PMID 21450790, 37719384, 7799943, 18492826, 16713227, 14739078
- CYP2E1: ExTRI2; PMID 16829625, 11803135
- AKT1: ExTRI2 (4 up, 1 down); PMID 26668312, 29884764, 22545132, 23389291, 35712812, 30093910, 23151904, 25057340
- VDR: ExTRI2 (9 up, 2 down); PMID 10750019, 19897601, 11564604, 15331595, 11250942, 16406653, 11001945, 8961271 and 8 more
- DIS3: ExTRI2; PMID 37192170
- BDNF: ExTRI2; PMID 28346830
- ABCG5: ExTRI2; PMID 26867564
- CYP27A1: ExTRI2 (3 up, 1 down); PMID 29321244, 23313557, 15533057
- GH1: ExTRI2; PMID 8837332
- TTPA: ExTRI2; PMID 23079030
- STS (steroid sulfatase): ExTRI2; PMID 33391484
- IL4: ExTRI2, GEREDB (2 up, 0 down); PMID 19307772
- PPARA: ExTRI2 (6 up, 0 down); PMID 12554753, 7785059, 10866995, 15832810, 29143738, 8381967, 12369894, 10854698 and 2 more
- G6PC1: ExTRI2; PMID 37719384
- GSTA2: ExTRI2 (4 up, 0 down); PMID 15150131
- MMP11: ExTRI2; PMID 9111003
- HLA-DRB4: ExTRI2 (2 up, 0 down); PMID 14769039, 15774904, 8226975, 7708497
- BGLAP: ExTRI2, NTNU Curated (6 up, 0 down); PMID 10677586, 7705332, 11743608, 8990171, 29030554, 8395017, 12469913, 12898515 and 7 more
- ITGAM: ExTRI2; PMID 9952315
- NISCH: ExTRI2; PMID 12761213, 16494845, 10744760, 11387316, 24321096
- CRABP2: ExTRI2, TFactS (8 up, 0 down); PMID 17484622, 12235159, 15225641, 1327537, 17170071, 12397610, 8071361, 10202931 and 3 more
- BCL2A1: ExTRI2 (3 up, 0 down); PMID 16339527
- AQP3: ExTRI2; PMID 21457357
- CGB5: ExTRI2; PMID 8735598
- RFC3: ExTRI2; PMID 22949521
- PLK1: ExTRI2; PMID 33321102
- PKD1: ExTRI2; PMID 18922886
- HIF1A: ExTRI2, GEREDB (3 up, 0 down); PMID 18239067
- MUC1: ExTRI2 (2 up, 0 down); PMID 29463649
- EGR2: ExTRI2; PMID 20648638
- ABCC2: ExTRI2, TFactS, NTNU Curated (3 up, 2 down); PMID 12145812, 21689630, 19588995, 15057744, 10722729, 26867564
- GDNF (glial cell derived neurotrophic factor): ExTRI2; PMID 28346830
- CYP26A1: ExTRI2, GEREDB (9 up, 1 down); PMID 9442090, 11302942, 24832862, 15896339, 35789854, 29131833, 15291358, 17663992
- GSTP1: ExTRI2; PMID 34861383, 8391258
- SERPINF1: ExTRI2 (2 up, 0 down); PMID 19608741, 18497086
- TCEA2: ExTRI2; PMID 23680185
- RPS6KB1: ExTRI2; PMID 32175563
- NR1H3: ExTRI2, DoRothEA_A (2 up, 0 down); PMID 11546778, 29321244
- DICER1: ExTRI2; PMID 37735649
- MBP: ExTRI2; PMID 24286031
- TXNRD1: ExTRI2; PMID 34861383
- FABP4: ExTRI2 (2 up, 0 down); PMID 17396233, 9717840, 7926726, 9831621
- ALDH1A2: ExTRI2; PMID 24788806
- KRT7: ExTRI2; PMID 37185462
- CDH1: ExTRI2; PMID 31485615
- DHCR24: ExTRI2 (2 up, 0 down); PMID 19597241, 22101211
- DLG4: ExTRI2 (2 up, 0 down); PMID 28346830, 25217640
- CALB1: ExTRI2; PMID 7782928
- SERPINC1: ExTRI2, TRRUST, GEREDB (8 up, 0 down); PMID 8910619, 8761481, 25466848
- GCLC: ExTRI2 (2 up, 0 down); PMID 14978233
- PLIN2 (perilipin 2): ExTRI2 (8 up, 0 down); PMID 19571381, 6554758, 14671211, 15827101
- CDKN2A: ExTRI2; PMID 29748541
- PTGR1: ExTRI2; PMID 34861383
- DIO1: ExTRI2 (2 up, 0 down); PMID 25944909, 9924183
- SLC2A2: ExTRI2; PMID 15886523
- ANGPTL3: ExTRI2 (3 up, 1 down); PMID 16806672, 12518032, 23978712
- EPO: ExTRI2, GEREDB, NTNU Curated (5 up, 0 down); PMID 11297512, 15766748, 21138976
- SLC5A2: ExTRI2; PMID 29127736
- SOX3 (SRY-box transcription factor 3): ExTRI2 (4 up, 0 down); PMID 17005281, 21777018
- MTTP: ExTRI2, NTNU Curated (2 up, 1 down); PMID 16950764, 12777384
- CD38: ExTRI2 (2 up, 0 down); PMID 16329108, 7511050
- MYOG: ExTRI2; PMID 8614403
- IGF2: ExTRI2, NTNU Curated (2 up, 0 down); PMID 21138976
- CYP1A2: ExTRI2 (2 up, 0 down); PMID 36740553, 14978233, 23492909
- PLAU: ExTRI2, GEREDB (2 up, 1 down); PMID 10361124, 21670079
- GCK: ExTRI2, GEREDB; PMID 11872666, 14749268, 24973045
- CYP2C9 (cytochrome P450 family 2 subfamily C member 9): ExTRI2; PMID 32628284
- UCP3: ExTRI2, NTNU Curated (3 up, 0 down); PMID 17204145, 10567719, 17478558, 25665393
- MAOB: ExTRI2, NTNU Curated (2 up, 0 down); PMID 19401466
- FABP1: ExTRI2, NTNU Curated (6 up, 0 down); PMID 16950764, 17975011, 18797151, 11370670, 11278173, 15130092
- ORM1 (orosomucoid 1): ExTRI2, NTNU Curated (4 up, 0 down); PMID 15157739
- ESR1: ExTRI2, GEREDB (3 up, 0 down); PMID 9841885, 35018235
- TIE1: ExTRI2; PMID 18439490
- CXCR5: ExTRI2, HTRI, TRRUST, DoRothEA_A (9 up, 0 down); PMID 14993281, 11211936
- IRS1: ExTRI2 (4 up, 0 down); PMID 25728751
- FN1 (fibronectin 1): ExTRI2; PMID 15861408
- AFP: ExTRI2 (2 up, 0 down); PMID 7539613, 9457077, 9792724
- PLA2G2A: ExTRI2; PMID 23629656, 29437960
- HSD17B2: ExTRI2, HTRI, TRRUST, DoRothEA_A (3 up, 0 down); PMID 18270252, 17538076
- SHC1: ExTRI2 (2 up, 0 down); PMID 33628383
- TLR10: ExTRI2, TRRUST; PMID 24373795
- ABCG1: ExTRI2 (8 up, 4 down); PMID 16024918, 22353356, 19803427, 16730733, 19588995, 12091489, 24051096, 15777536 and 4 more
- BAX: ExTRI2; PMID 14592536, 23605322
- CHAT: GEREDB; PMID 7745608
- SLC46A1: ExTRI2; PMID 19666701
- PLAC1: ExTRI2 (2 up, 0 down); PMID 21937108, 23999628
- ACOT1: ExTRI2; PMID 17485727
- PC: ExTRI2, NTNU Curated (3 up, 0 down); PMID 15917242
- CCNE1: ExTRI2, GEREDB (3 up, 0 down); PMID 20035057
- MYOD1: ExTRI2 (2 up, 0 down); PMID 8127707, 32555436, 35330913, 8614403, 9464546
- MIR122: ExTRI2; PMID 23703729
- CYP2B6: ExTRI2 (2 up, 0 down); PMID 11093784, 17585873
- CERK: ExTRI2; PMID 19903244
- CYP2B7P: ExTRI2 (4 up, 0 down); PMID 15000748, 11113125, 11868391, 12369894, 15832810
- ADAM10: ExTRI2 (2 up, 0 down); PMID 34522714, 26080426
- TPP1: ExTRI2 (3 up, 0 down); PMID 22989886, 30928643
- LDLR: ExTRI2, NTNU Curated; PMID 16920108, 27896050
- ABCG4: ExTRI2; PMID 11606068
- MIR10A: ExTRI2 (8 up, 0 down); PMID 29459264, 28167758, 31359395
- CAMP: ExTRI2 (3 up, 0 down); PMID 27357804, 38123121
- PODN: ExTRI2; PMID 12890579
- CD14: ExTRI2 (2 up, 0 down); PMID 8913320, 31950055

Repressed targets (133):
- ABCC3 (ATP binding cassette subfamily C member 3): ExTRI2, TRRUST, DoRothEA_A (4 up, 7 down); PMID 17272513, 14570762, 34861383
- ACACB (acetyl-CoA carboxylase beta): ExTRI2, GEREDB (0 up, 3 down); PMID 12642900
- ACTA1 (actin alpha 1, skeletal muscle): ExTRI2; PMID 31485615
- ADAMTS4 (ADAM metallopeptidase with thrombospondin type 1 motif 4): ExTRI2; PMID 14534304
